Isoquinolines
Rattus norvegicus, Comparative Toxicogenomics Database, MeSH D007546

Interactions in context:
- Isoquinolines inhibits the reaction [CYP2E1 protein results in increased hydroxylation of Chlorzoxazone] (PMID 21600194)
